# FPR2
Type: protein
Organism: Homo sapiens
Identifier: P25090
Protein name: N-formyl peptide receptor 2

Curated causal relations that act on it:
ANXA1 (Annexin A1) up-regulates the activity of FPR2 by binding.
  Evidence (PMID 15187149; Homo sapiens, HEK-293 cell): We show that the mimetic N-terminal annexin 1 peptide Ac1-25 is able to activate and desensitize not only FPR but also FPRL1 and FPRL2.

CAMP (Cathelicidin antimicrobial peptide) up-regulates FPR2 by binding.
  Evidence (PMID 11015447; Homo sapiens, T-lymphocyte, monocyte): Ll-37 may contribute to innate and adaptive immunity by recruiting neutrophils, monocytes, and t cells to sites of microbial invasion by interacting with fprl1.

WKYMVm (chemical) up-regulates the activity of FPR2 by chemical activation.
  Evidence (PMID 31160049; Homo sapiens; Ligand-GPCR dataset): Here we systematically quantified ligand-induced interactions between 148 GPCRs and all 11 unique G alpha subunit C-termini. For each receptor, we probed chimeric G alpha subunit activation via a transforming growth factor-alpha (TGF alpha) shedding response in HEK293 cells lacking endogenous Gq/11- and G12/13- signaling.   We defined positive coupling if any member of the subfamily scored LogRAi ≥ -1 and negative coupling if all of the members scored LogRAi < -1 (Figure 3A-B). ROC analysis gives AUC = 0.78 (Figure S4A) when considering high-confidence known coupling data and suggested a threshold of LogRAi ≥ -1.0 for defining true couplings.   The score associated to this interaction has a LogRAi ≥ -1.0.